Pathway figure: Hypothetical dual roles of microglia in the pathophysiology of Parkinson’s disease (PD)
Paper: Dual Roles of Microglia in the Basal Ganglia in Parkinson’s Disease. Mohammed E. Choudhury, et al. Int J Mol Sci. 2021 Apr;22(8):3907. PMC8070536, F1
Candidate Homo sapiens genes, from OCR of the figure and alias matching: GYPE, EEF1A2, GPI

Caption: Hypothetical dual roles of microglia in the pathophysiology of Parkinson’s disease (PD). (A) In the basal ganglia, homeostatic (or ramified) microglia may play a role in the maintenance of neural circuits both in the substantia nigra (SN) pars compacta (SNc) and basal ganglia outputs (SN pars reticulata (SNr) and globus pallidus pars interna (GPi)) in the normal young adult brain. STN; subthalamic nucleus, GPe; globus pallidus pars externa. (B) With age, SNc dopaminergic (DAergic) neuronal degeneration progresses slowly, and microglia undergo gradual proinflammatory activation. In the indirect pathway, DAergic neuronal degradation hyperactivates glutamatergic STN neurons. However, microglia in the basal ganglia outputs prevent the development of PD symptoms by eliminating hyperactive glutamatergic synapses from the STN. (C) Finally, most DAergic neurons die, and motor deficits appear. Microglia undergo senescent changes. In the SNc, microglia still exert harmful effects on viable DAergic neurons. In the basal ganglia outputs, senescent microglia cannot normalize the hyperactive synapses.
